MNXR171002: reaction in the MetaNetX namespace

Reaction: a 5'-end (N(7)-methyl 5'-triphosphoguanosine)-(N(6),2'-O-dimethyladenosine) in U6 snRNA (MNXM1091023) + 2-oxoglutarate (MNXM1368744) + O2 (MNXM735438) = a 5'-end (N(7)-methyl 5'-triphosphoguanosine)-(2'-O-methyladenosine) in U6 snRNA (MNXM1091024) + formaldehyde (MNXM1364673) + CO2 (MNXM13) + succinate (MNXM25)
Not balanced or not checked.
Compounds:
- a 5'-end (N(7)-methyl 5'-triphosphoguanosine)-(N(6),2'-O-dimethyladenosine) in U6 snRNA (MNXM1091023; rheaG:15030)
- 2-oxoglutarate (MNXM1368744; chebi:16810), C5H4O5, charge -2, SMILES O=C([O-])CCC(=O)C(=O)[O-]
- O2 (MNXM735438; chebi:15379), O2, charge 0, SMILES O=O
- a 5'-end (N(7)-methyl 5'-triphosphoguanosine)-(2'-O-methyladenosine) in U6 snRNA (MNXM1091024; rheaG:15031)
- formaldehyde (MNXM1364673; chebi:16842), CH2O, charge 0, SMILES [H]C([H])=O
- CO2 (MNXM13; chebi:16526), CO2, charge 0, SMILES O=C=O
- succinate (MNXM25; chebi:30031), C4H4O4, charge -2, SMILES O=C([O-])CCC(=O)[O-]

The same reaction in each source database:
- Rhea 57904: a 5'-end (N(7)-methyl 5'-triphosphoguanosine)-(N(6),2'-O-dimethyladenosine) in U6 snRNA + 2-oxoglutarate + O2 = a 5'-end (N(7)-methyl 5'-triphosphoguanosine)-(2'-O-methyladenosine) in U6 snRNA + formaldehyde + succinate + CO2
